Alternate Carbon Metabolism in Escherichia coli O157:H7 str. EDL933
Subsystem of iZ_1308, a genome-scale metabolic model of Escherichia coli O157:H7 str. EDL933. It holds 174 reactions and 148 genes.

reaction | equation | compartment | EC | gene rule | PMID
3-hydroxycinnamate hydroxylase | 3-hydroxycinnamic acid + H+ + Nicotinamide adenine dinucleotide - reduced + O2 → 2,3-dihydroxicinnamic acid + H2O + Nicotinamide adenine dinucleotide | cytosol | 1.14.13.127 | mhpA | -
2,3-dihydroxycinnamate 1,2-dioxygenase | 2,3-dihydroxicinnamic acid + O2 → H+ + 2-hydroxy-6-ketononatrienedioate | cytosol | 1.13.11.16 | mhpB | -
2-hydroxy-6-ketononotrienedioate hydrolase | H2O + 2-hydroxy-6-ketononatrienedioate → Fumarate + H+ + 2-Oxopent-4-enoate | cytosol | 3.7.1.14 | mhpC | -
2-oxopent-4-enoate hydratase | H2O + 2-Oxopent-4-enoate → 4-Hydroxy-2-oxopentanoate | cytosol | 4.2.1.80 | mhpD | -
4-hydroxy-2-oxopentanoate aldolase | 4-Hydroxy-2-oxopentanoate → Acetaldehyde + Pyruvate | cytosol | 4.1.3.39, 4.1.2.n4 | mhpE | -
Aldehyde dehydrogenase (acetaldehyde, NAD) | Acetaldehyde + H2O + Nicotinamide adenine dinucleotide → Acetate + 2 H+ + Nicotinamide adenine dinucleotide - reduced | cytosol | 1.2.1.3, 1.2.1.5 | aldH | -
Aldehyde dehydrogenase (acetaldehyde, NADP) | Acetaldehyde + H2O + Nicotinamide adenine dinucleotide phosphate → Acetate + 2 H+ + Nicotinamide adenine dinucleotide phosphate - reduced | cytosol | 1.2.1.4, 1.2.1.-, 1.2.1.5 | aldB | -
Methylisocitrate lyase | Methylisocitrate ⇌ Pyruvate + Succinate | cytosol | 4.1.3.30 | prpB | -
2-dehydro-3-deoxy-6-phosphogalactonate aldolase | 2-Dehydro-3-deoxy-D-galactonate 6-phosphate ⇌ Glyceraldehyde 3-phosphate + Pyruvate | cytosol | 4.1.2.21, 4.1.2.55 | - | -
Tagatose-bisphosphate aldolase | D-Tagatose 1,6-biphosphate ⇌ Dihydroxyacetone phosphate + Glyceraldehyde 3-phosphate | cytosol | 4.1.2.40 | (agaZ and agaY) or (gatZ and gatY) | -
L-fuculose 1-phosphate aldolase | L-Fuculose 1-phosphate ⇌ Dihydroxyacetone phosphate + L-Lactaldehyde | cytosol | 4.1.2.17 | fucA | -
Glycerol-3-phosphate dehydrogenase (NADP) | Glycerol 3-phosphate + Nicotinamide adenine dinucleotide phosphate ⇌ Dihydroxyacetone phosphate + H+ + Nicotinamide adenine dinucleotide phosphate - reduced | cytosol | 1.1.1.94 | gpsA | -
Rhamnulose-1-phosphate aldolase | L-Rhamnulose 1-phosphate ⇌ Dihydroxyacetone phosphate + L-Lactaldehyde | cytosol | 4.1.2.19 | rhaD | -
Lactaldehyde dehydrogenase | H2O + L-Lactaldehyde + Nicotinamide adenine dinucleotide → 2 H+ + L-Lactate + Nicotinamide adenine dinucleotide - reduced | cytosol | 1.2.1.22 | aldA | -
Lacaldehyde reductase (S-propane-1,2-diol forming) | H+ + L-Lactaldehyde + Nicotinamide adenine dinucleotide - reduced ⇌ (S)-Propane-1,2-diol + Nicotinamide adenine dinucleotide | cytosol | 1.1.1.77 | fucO | -
Propanoyl-CoA: succinate CoA-transferase | Propanoyl-CoA + Succinate → Propionate (n-C3:0) + Succinyl-CoA | cytosol | 2.8.3.1 | ygfH | -
Acetate-CoA ligase (ADP-forming) | ATP + Coenzyme A + Propionate (n-C3:0) → ADP + Phosphate + Propanoyl-CoA | cytosol | 6.2.1.13 | acs | -
2-methylcitrate synthase | H2O + Oxaloacetate + Propanoyl-CoA → 2-Methylcitrate + Coenzyme A + H+ | cytosol | 2.3.3.5 | prpC | -
2-methylcitrate dehydratase | 2-Methylcitrate → Cis-2-Methylaconitate + H2O | cytosol | 4.2.1.79 | prpD | -
2-methylisocitrate dehydratase | Cis-2-Methylaconitate + H2O ⇌ Methylisocitrate | cytosol | 4.2.1.99 | acnB | -
Phosphate acetyltransferase | Phosphate + Propanoyl-CoA → Coenzyme A + Propanoyl phosphate | cytosol | 2.3.1.8, 2.3.1.222 | pta | -
Propionate kinase | ADP + Propanoyl phosphate ⇌ ATP + Propionate (n-C3:0) | cytosol | 2.7.2.15 | tdcD | -
Methylmalonyl-CoA mutase | Succinyl-CoA → (S)-Methylmalonyl-CoA | cytosol | - | sbm | -
Methylmalonyl-CoA decarboxylase | H+ + (S)-Methylmalonyl-CoA → CO2 + Propanoyl-CoA | cytosol | 4.1.1.9, 4.1.1.41 | ygfG | -
Methylmalonyl-CoA mutase | Succinyl-CoA → (R)-Methylmalonyl-CoA | cytosol | 5.4.99.2 | sbm | -
3-(3-hydroxy-phenyl)propionate hydroxylase | 3-(3-hydroxy-phenyl)propionate + H+ + Nicotinamide adenine dinucleotide - reduced + O2 → 3-(2,3-Dihydroxyphenyl)propanoate + H2O + Nicotinamide adenine dinucleotide | cytosol | 1.14.13.127 | mhpA | -
2,3-dihydroxypheylpropionate 1,2-dioxygenase | 3-(2,3-Dihydroxyphenyl)propanoate + O2 → H+ + 2-Hydroxy-6-oxonona-2,4-diene-1,9-dioate | cytosol | 1.13.11.16 | mhpB | -
2-hydroxy-6-ketonona-2,4-dienedioic acid hydrolase | H2O + 2-Hydroxy-6-oxonona-2,4-diene-1,9-dioate → H+ + 2-Oxopent-4-enoate + Succinate | cytosol | 3.7.1.14 | mhpC | -
Arabinose-5-phosphate isomerase | D-Ribulose 5-phosphate ⇌ D-Arabinose 5-phosphate | cytosol | 5.3.1.13 | yrbH or gutQ | -
Alpha-amylase | 1,4-alpha-D-glucan → Maltohexaose | cytosol | - | amyA | -
Amylomaltase (maltohexaose) | Maltose + Maltohexaose → D-Glucose + Maltoheptaose | cytosol | 2.4.1.25 | malQ | -
D-glucose O-acetyltransferase | Acetyl-CoA + D-Glucose ⇌ 6-Acetyl-D-glucose + Coenzyme A | cytosol | 2.3.1.79 | ylaD | -
Xylose isomerase | D-Glucose ⇌ D-Fructose | cytosol | 5.3.1.5 | xylA | -
Hexokinase (D-fructose:ATP) | ATP + D-Fructose → ADP + D-Fructose 6-phosphate + H+ | cytosol | 2.7.1.1, 2.7.1.4 | yajF | -
D-fructose 6-phosphate phosphatase | D-Fructose 6-phosphate + H2O → D-Fructose + Phosphate | cytosol | - | Z1044 | -
Mannose-6-phosphate isomerase | D-Mannose 6-phosphate ⇌ D-Fructose 6-phosphate | cytosol | 5.3.1.8 | manA | -
Mannitol-1-phosphate 5-dehydrogenase | D-Mannitol 1-phosphate + Nicotinamide adenine dinucleotide ⇌ D-Fructose 6-phosphate + H+ + Nicotinamide adenine dinucleotide - reduced | cytosol | 1.1.1.17 | mtlD | -
Sorbitol-6-phosphate dehydrogenase | Nicotinamide adenine dinucleotide + D-Sorbitol 6-phosphate ⇌ D-Fructose 6-phosphate + H+ + Nicotinamide adenine dinucleotide - reduced | cytosol | 1.1.1.140 | srlD | -
Maltodextrin glucosidase (maltoheptaose) | H2O + Maltoheptaose → D-Glucose + Maltohexaose | cytosol | 3.2.1.20 | malZ | -
Maltodextrin glucosidase (maltohexaose) | H2O + Maltohexaose → D-Glucose + Maltopentaose | cytosol | 3.2.1.20 | malZ | -
Amylomaltase (maltopentaose) | Maltose + Maltopentaose → D-Glucose + Maltohexaose | cytosol | 2.4.1.25 | malQ | -
Maltodextrin phosphorylase (maltohexaose) | Maltohexaose + Phosphate ⇌ D-Glucose 1-phosphate + Maltopentaose | cytosol | 2.4.1.1 | malP | -
Maltodextrin phosphorylase (maltopentaose) | Maltopentaose + Phosphate ⇌ D-Glucose 1-phosphate + Maltotetraose | cytosol | 2.4.1.1 | malP | -
Maltodextrin phosphorylase (maltoheptaose) | Maltoheptaose + Phosphate ⇌ D-Glucose 1-phosphate + Maltohexaose | cytosol | 2.4.1.1 | malP | -
Phosphoglucomutase | D-Glucose 1-phosphate ⇌ D-Glucose 6-phosphate | cytosol | 5.4.2.2, 5.4.2.8, 5.4.2.5 | yqaB or pgm | -
Fructoselysine phosphate deglycase | Fructoselysine Phosphate + H2O ⇌ D-Glucose 6-phosphate + L-Lysine | cytosol | - | yhfN | -
Alpha,alpha-trehalose-phosphate synthase (UDP-forming) | D-Glucose 6-phosphate + UDPglucose → H+ + Alpha,alpha'-Trehalose 6-phosphate + UDP | cytosol | 2.4.1.15 | otsA | -
Trehalose-6-phosphate hydrolase | H2O + Alpha,alpha'-Trehalose 6-phosphate → D-Glucose 6-phosphate + D-Glucose | cytosol | 3.2.1.93, 3.2.1.122 | treC | -
Trehalose-phosphatase | H2O + Alpha,alpha'-Trehalose 6-phosphate → Phosphate + Trehalose | cytosol | 3.1.3.12 | otsB | -
Alpha,alpha-trehalase | H2O + Trehalose → 2 D-Glucose | cytosol | 3.2.1.28 | treF | -
UDPglucose--hexose-1-phosphate uridylyltransferase | Alpha-D-Galactose 1-phosphate + UDPglucose ⇌ D-Glucose 1-phosphate + UDPgalactose | cytosol | 2.7.7.12 | galT | -
UDPglucose 4-epimerase | UDPglucose ⇌ UDPgalactose | cytosol | 5.1.3.2 | galE | -
Amylomaltase (maltotetraose) | Maltose + Maltotetraose → D-Glucose + Maltopentaose | cytosol | 2.4.1.25 | malQ | -
Maltodextrin glucosidase (maltopentaose) | H2O + Maltopentaose → D-Glucose + Maltotetraose | cytosol | 3.2.1.20, 3.2.1.74 | malZ | -
Maltodextrin glucosidase (maltotetraose) | H2O + Maltotetraose → D-Glucose + Maltotriose | cytosol | - | malZ | -
Amylomaltase (maltotriose) | Maltose + Maltotriose → D-Glucose + Maltotetraose | cytosol | 2.4.1.25 | malQ | -
Maltodextrin glucosidase (maltotriose) | H2O + Maltotriose → D-Glucose + Maltose | cytosol | 3.2.1.20 | malZ | -
Maltose O-acetyltransferase | Acetyl-CoA + Maltose ⇌ Acetyl-maltose + Coenzyme A | cytosol | 2.3.1.79 | ylaD | -
Alpha-amylase (periplasm) | 1,4-alpha-D-glucan → Maltohexaose | periplasm | - | malS | -
Arbutin 6-phosphate glucohydrolase | Arbutin 6-phosphate + H2O → D-Glucose 6-phosphate + Hydroquinone | cytosol | 3.2.1.86 | bglA | -
N-acetylmuramate 6-phosphate hydrolase | N-acetylmuramate 6-phosphate + H2O → N-Acetyl-D-glucosamine 6-phosphate + D-Lactate | cytosol | 4.2.1.126 | yfeU | -
N-acetylglucosamine-6-phosphate deacetylase | N-Acetyl-D-glucosamine 6-phosphate + H2O → Acetate + D-Glucosamine 6-phosphate | cytosol | 3.5.1.25 | nagA | -
Glucosamine-6-phosphate deaminase | D-Glucosamine 6-phosphate + H2O → D-Fructose 6-phosphate + Ammonium | cytosol | 3.5.99.6 | nagB | -
N-acetylmannosamine 6-phosphate epimerase | N-Acetyl-D-mannosamine 6-phosphate ⇌ N-Acetyl-D-glucosamine 6-phosphate | cytosol | 5.1.3.9 | yhcJ | -
N-Acetylneuraminate lyase | N-Acetylneuraminate → N-Acetyl-D-mannosamine + Pyruvate | cytosol | 4.1.3.3 | nanA | -
N-acetyl-D-mannosamine kinase | N-Acetyl-D-mannosamine + ATP → N-Acetyl-D-mannosamine 6-phosphate + ADP + H+ | cytosol | 2.7.1.60 | yhcI | -
Adenosine hydrolase | Adenosine + H2O → Adenine + D-Ribose | cytosol | 3.2.2.8, 3.2.2.7, 3.2.2.1 | yaaF | -
Ribokinase | ATP + D-Ribose → ADP + H+ + Alpha-D-Ribose 5-phosphate | cytosol | 2.7.1.15 | rbsK | -
Phosphopentomutase | Alpha-D-Ribose 1-phosphate ⇌ Alpha-D-Ribose 5-phosphate | cytosol | 5.4.2.7, 5.4.2.2 | deoB | -
Ribose 5-phosphate phosphatase | H2O + Alpha-D-Ribose 5-phosphate → Phosphate + D-Ribose | cytosol | - | Z1044 | -
Aldehyde dehydrogenase (propanal, NADP) | H2O + Nicotinamide adenine dinucleotide phosphate + Propanal → 2 H+ + Nicotinamide adenine dinucleotide phosphate - reduced + Propionate (n-C3:0) | cytosol | - | aldB | -
Aldehyde dehydrogenase (butanal, NAD) | Butanal + H2O + Nicotinamide adenine dinucleotide → Butyrate (n-C4:0) + 2 H+ + Nicotinamide adenine dinucleotide - reduced | cytosol | - | - | -
Allantoate amidohydrolase | Allantoate + 2 H2O + 2 H+ → CO2 + 2 Ammonium + (-)-Ureidoglycolate | cytosol | 3.5.3.9 | ylbB | -
Ureidoglycolate dehydrogenase | Nicotinamide adenine dinucleotide + (-)-Ureidoglycolate → H+ + Nicotinamide adenine dinucleotide - reduced + Oxalureate | cytosol | 1.1.1.154, 1.1.1.350 | ylbC | -
L-ascorbate 6-phosphate lactonase | L-ascorbate-6-phosphate + H2O → 3-keto-L-gulonate-6-phosphate + H+ | cytosol | 3.1.1.- | yjfR | -
3-keto-L-gulonate 6-phosphate decarboxylase | 3-keto-L-gulonate-6-phosphate + H+ → CO2 + L-Xylulose 5-phosphate | cytosol | 4.1.1.85 | sgaH | -
L-xylulose 5-phosphate 3-epimerase | L-Xylulose 5-phosphate → L-Ribulose 5-phosphate | cytosol | 5.-.-.-, 5.1.3.22 | sgaU | -
L-ribulose-phosphate 4-epimerase | L-Ribulose 5-phosphate ⇌ D-Xylulose 5-phosphate | cytosol | 5.1.3.4 | sgaE or araD | -
Alcohol dehydrogenase (glycerol) | D-Glyceraldehyde + H+ + Nicotinamide adenine dinucleotide - reduced ⇌ Glycerol + Nicotinamide adenine dinucleotide | cytosol | 1.1.1.72, 1.1.1.21 | adhC | -
Glycerol kinase | ATP + Glycerol → ADP + Glycerol 3-phosphate + H+ | cytosol | 2.7.1.30 | glpK | -
Glycerol-3-phosphatase | Glycerol 3-phosphate + H2O → Glycerol + Phosphate | cytosol | 3.1.3.2, 3.1.3.21 | Z1044 | -
Glycerol dehydrogenase | Glycerol + Nicotinamide adenine dinucleotide → Dihydroxyacetone + H+ + Nicotinamide adenine dinucleotide - reduced | cytosol | 1.1.1.6 | gldA | -
Dihydroxyacetone phosphotransferase | Dihydroxyacetone + Phosphoenolpyruvate → Dihydroxyacetone phosphate + Pyruvate | cytosol | 2.7.1.121 | Z1971 and Z1970 and ycgC and ptsH and ptsI | -
Altronate hydrolase | D-Altronate → 2-Dehydro-3-deoxy-D-gluconate + H2O | cytosol | 4.2.1.7 | uxaA | -
2-dehydro-3-deoxygluconokinase | 2-Dehydro-3-deoxy-D-gluconate + ATP → 2-Dehydro-3-deoxy-D-gluconate 6-phosphate + ADP + H+ | cytosol | 2.7.1.45, 2.7.1.178 | kdgK | -
Cinnamate dioxygenase | Trans-Cinnamate + H+ + Nicotinamide adenine dinucleotide - reduced + O2 → Cis-3-(3-carboxyethenyl)-3,5-cyclohexadiene-1,2-diol + Nicotinamide adenine dinucleotide | cytosol | 1.14.12.19 | hcaA1 and hcaA2 and hcaC and hcaD | -
2,3-dihydroxycinnamate dehydrogenase | Cis-3-(3-carboxyethenyl)-3,5-cyclohexadiene-1,2-diol + Nicotinamide adenine dinucleotide → 2,3-dihydroxicinnamic acid + H+ + Nicotinamide adenine dinucleotide - reduced | cytosol | 1.3.1.87 | hcaB | -
Cytidine hydrolase | Cytidine + H2O → Cytosine + D-Ribose | cytosol | 3.2.2.3, 3.2.2.8 | yeiK or ybeK or yaaF | -
Diacetylchitobiose-6-phosphate hydrolase | Diacetylchitobiose-6-phosphate + H2O → N-Acetyl-D-glucosamine 6-phosphate + N-Acetyl-D-glucosamine | cytosol | - | celF | -
2,3-diaminopropionate amonnia lyase | 2,3-diaminopropionate + H2O → 2 Ammonium + Pyruvate | cytosol | 4.3.1.15 | ygeX | -
Dihydropteridine reductase | 6,7-Dihydropteridine + 3 H+ + Nicotinamide adenine dinucleotide phosphate - reduced → Nicotinamide adenine dinucleotide phosphate + 5,6,7,8-tetrahydropteridine | cytosol | 1.5.1.34 | nfnB | - Closed in the default model.
Dihydropteridine reductase (NADH) | 6,7-Dihydropteridine + 3 H+ + Nicotinamide adenine dinucleotide - reduced → Nicotinamide adenine dinucleotide + 5,6,7,8-tetrahydropteridine | cytosol | 1.5.1.34 | nfnB | - Closed in the default model.
2,5-diketo-D-gluconate reductase | 2,5-diketo-D-gluconate + H+ + Nicotinamide adenine dinucleotide phosphate - reduced → 2-Dehydro-L-gulonate + Nicotinamide adenine dinucleotide phosphate | cytosol | - | yafB or yqhE | -
2-Dehydro-L-gulonate reductase to gluconate (NADH) | 2-Dehydro-L-gulonate + H+ + Nicotinamide adenine dinucleotide - reduced → D-Gluconate + Nicotinamide adenine dinucleotide | cytosol | - | yiaE | -
Gluconokinase | ATP + D-Gluconate → 6-Phospho-D-gluconate + ADP + H+ | cytosol | 2.7.1.12 | gntK | -
2-Dehydro-L-gulonate reductase to gluconate (NADPH) | 2-Dehydro-L-gulonate + H+ + Nicotinamide adenine dinucleotide phosphate - reduced → D-Gluconate + Nicotinamide adenine dinucleotide phosphate | cytosol | - | yiaE | -
2-dehydro-L-gulonate reductase (NADH) | 2-Dehydro-L-gulonate + H+ + Nicotinamide adenine dinucleotide - reduced → L-Idonate + Nicotinamide adenine dinucleotide | cytosol | - | yiaE | -
2-dehydro-L-gulonate reductase (NADPH) | 2-Dehydro-L-gulonate + H+ + Nicotinamide adenine dinucleotide phosphate - reduced → L-Idonate + Nicotinamide adenine dinucleotide phosphate | cytosol | - | yiaE | -
2,5-diketo-D-gluconate reductase (NADH) | 2,5-diketo-D-gluconate + H+ + Nicotinamide adenine dinucleotide - reduced → 5-Dehydro-D-gluconate + Nicotinamide adenine dinucleotide | cytosol | - | yiaE | -
D(-)-tartrate dehydratase | D-tartrate → H2O + Oxaloacetate | cytosol | 4.2.1.81 | fumA | -
2,5-diketo-D-gluconate reductase (NADPH) | 2,5-diketo-D-gluconate + H+ + Nicotinamide adenine dinucleotide phosphate - reduced → 5-Dehydro-D-gluconate + Nicotinamide adenine dinucleotide phosphate | cytosol | 1.1.1.215 | yiaE | -
L-arabinose isomerase | L-Arabinose ⇌ L-Ribulose | cytosol | 5.3.1.4, 5.3.1.5 | araA | -
L-ribulokinase (L-ribulose) | ATP + L-Ribulose → ADP + H+ + L-Ribulose 5-phosphate | cytosol | 2.7.1.16 | araB | -
L-fucose isomerase | L-Fucose ⇌ L-fuculose | cytosol | 5.3.1.3 | fucI | -
L-fuculokinase | ATP + L-fuculose → ADP + L-Fuculose 1-phosphate + H+ | cytosol | 2.7.1.51 | fucK | -
Fructose-1-phosphate kinase | ATP + D-Fructose 1-phosphate → ADP + D-Fructose 1,6-bisphosphate + H+ | cytosol | 2.7.1.56 | fruK | -
Fructoselysine 3-epimerase | Psicoselysine ⇌ Fructoselysine | cytosol | - | Z4733 | -
Fructoselysine Kinase | ATP + Fructoselysine → ADP + Fructoselysine Phosphate + H+ | cytosol | - | Z4734m | -
Glycerol-2-phosphate phosphatase | Glycerol 2-phosphate + H2O → Glycerol + Phosphate | cytosol | 3.1.3.19 | suhB | -
Glucarate dehydratase | D-Glucarate → 5-Dehydro-4-deoxy-D-glucarate + H2O | cytosol | 4.2.1.40 | ygcY or ygcX | -
5-dehydro-4-deoxyglucarate aldolase | 5-Dehydro-4-deoxy-D-glucarate → 2-Hydroxy-3-oxopropanoate + Pyruvate | cytosol | 4.1.2.20 | yhaF | -
Hydroxypyruvate isomerase | Hydroxypyruvate ⇌ 2-Hydroxy-3-oxopropanoate | cytosol | 5.3.1.22 | gip | -
Tartronate semialdehyde reductase | 2-Hydroxy-3-oxopropanoate + H+ + Nicotinamide adenine dinucleotide - reduced ⇌ (R)-Glycerate + Nicotinamide adenine dinucleotide | cytosol | 1.1.1.60 | ybbQ or yhaE | -
Glycerol 2-phosphate phosphatase (periplasmic) | Glycerol 2-phosphate + H2O → Glycerol + Phosphate | periplasm | 3.1.3.19 | aphA | -
Galactitol-1-phosphate dehydrogenase | Galactitol 1-phosphate + Nicotinamide adenine dinucleotide ⇌ H+ + Nicotinamide adenine dinucleotide - reduced + D-Tagatose 6-phosphate | cytosol | 1.1.1.251 | gatD | -
Phosphofructokinase | ATP + D-Tagatose 6-phosphate → ADP + H+ + D-Tagatose 1,6-biphosphate | cytosol | 2.7.1.11, 2.7.1.144, 2.7.1.56 | pfkA | -
Galactarate dehydratase | D-Galactarate → 5-Dehydro-4-deoxy-D-glucarate + H2O | cytosol | 4.2.1.42 | yhaG | -
L-galactonate oxidoreductase | L-Galactonate + Nicotinamide adenine dinucleotide → H+ + Nicotinamide adenine dinucleotide - reduced + D-Tagaturonate | cytosol | 1.1.1. | yjjN | -
Glucuronate isomerase (D-galacturonate) | D-Galacturonate ⇌ D-Tagaturonate | cytosol | 5.3.1.12 | uxaC | -
Tagaturonate reductase | D-Altronate + Nicotinamide adenine dinucleotide ⇌ H+ + Nicotinamide adenine dinucleotide - reduced + D-Tagaturonate | cytosol | 1.1.1.58 | uxaB | -
Glucuronate isomerase (D-glucuronate) | D-Glucuronate ⇌ D-Fructuronate | cytosol | 5.3.1.12 | uxaC | -
Mannonate oxidoreductase | D-Mannonate + Nicotinamide adenine dinucleotide ⇌ D-Fructuronate + H+ + Nicotinamide adenine dinucleotide - reduced | cytosol | 1.1.1.57 | uxuB | -
Aldose-1-epimerase | Beta D-Galactose → D-Galactose | periplasm | 5.1.3.3 | galM | -
A-galactosidase (melibiose) | H2O + Melibiose → D-Galactose + D-Glucose | cytosol | 3.2.1.22 | melA | -
Galactokinase | ATP + D-Galactose ⇌ ADP + Alpha-D-Galactose 1-phosphate + H+ | cytosol | 2.7.1.6 | wcaK or galK | -
Hydroxypyruvate reductase (NADH) | H+ + Hydroxypyruvate + Nicotinamide adenine dinucleotide - reduced → (R)-Glycerate + Nicotinamide adenine dinucleotide | cytosol | 1.1.1.26, 1.1.1.29, 1.1.1.81 | ycdW or yiaE | -
Hydroxypyruvate reductase (NADPH) | H+ + Hydroxypyruvate + Nicotinamide adenine dinucleotide phosphate - reduced → (R)-Glycerate + Nicotinamide adenine dinucleotide phosphate | cytosol | 1.1.1.79, 1.1.1.81 | ycdW or yiaE | -
B-galactosidase | H2O + Lactose → D-Galactose + D-Glucose | cytosol | 3.2.1.23, 3.2.1.108 | lacZ | -
B-galactosidase | H2O + Lactose → D-Galactose + D-Glucose | periplasm | 3.2.1.23, 3.2.1.108 | bglX | -
Lyxose isomerase | L-Lyxose → L-Xylulose | cytosol | 5.3.1.- | rhaA | -
L-xylulokinase | ATP + L-Xylulose → ADP + H+ + L-Xylulose 5-phosphate | cytosol | 2.7.1.53 | araB | -
Malate decarboxylating oxidoreductase (decarboxylating) | D-Malate + Nicotinamide adenine dinucleotide → CO2 + Nicotinamide adenine dinucleotide - reduced + Pyruvate | cytosol | 1.1.1.83 | yeaU | -
D-mannonate hydrolyase | D-Mannonate → 2-Dehydro-3-deoxy-D-gluconate + H2O | cytosol | 4.2.1.8 | uxuA | -
2-Oxobutanoate formate lyase | 2-Oxobutanoate + Coenzyme A → Formate + Propanoyl-CoA | cytosol | 2.3.1.54 | ((pflA and pflB) and yfiD) or (pflA and pflB) or (pflA and tdcE) | -
Formyl-CoA Transferase | Formyl-CoA(4-) + Oxalate ⇌ Formate + Oxalyl-CoA | cytosol | 2.8.3.16 | Z3639 | -
Oxalyl-CoA decarboxylase | H+ + Oxalyl-CoA → CO2 + Formyl-CoA(4-) | cytosol | 4.1.1.8 | Z3637 | -
Phosphoglycolate phosphatase | 2-Phosphoglycolate + H2O → Glycolate + Phosphate | cytosol | 3.1.3.18 | gph | -
Phytase (periplasm) | 6 H2O + Myo-Inositol hexakisphosphate → Myo-Inositol + 6 Phosphate | periplasm | - | appA | -
Phosphomannomutase | D-Mannose 1-phosphate ⇌ D-Mannose 6-phosphate | cytosol | 5.4.2.8 | cpsG | -
Mannose 6-phosphate phosphatase | H2O + D-Mannose 6-phosphate → D-Mannose + Phosphate | cytosol | - | Z1044 | -
Hexokinase (D-mannose:ATP) | ATP + D-Mannose → ADP + H+ + D-Mannose 6-phosphate | cytosol | 2.7.1.1, 2.7.1.7 | - | -
Phosphopentomutase 2 (deoxyribose) | 2-Deoxy-D-ribose 1-phosphate ⇌ 2-Deoxy-D-ribose 5-phosphate | cytosol | 5.4.2.7 | deoB | -
Deoxyribose-phosphate aldolase | 2-Deoxy-D-ribose 5-phosphate → Acetaldehyde + Glyceraldehyde 3-phosphate | cytosol | 4.1.2.4 | deoC | -
Phenylpropanoate Dioxygenase | H+ + Nicotinamide adenine dinucleotide - reduced + O2 + Phenylpropanoate → Cis-3-(3-carboxyethyl)-3,5-cyclohexadiene-1,2-diol + Nicotinamide adenine dinucleotide | cytosol | 1.14.12.19 | hcaA1 and hcaA2 and hcaC and hcaD | -
2,3-dihydroxyphenylpropionate dehydrogenase | Cis-3-(3-carboxyethyl)-3,5-cyclohexadiene-1,2-diol + Nicotinamide adenine dinucleotide → 3-(2,3-Dihydroxyphenyl)propanoate + H+ + Nicotinamide adenine dinucleotide - reduced | cytosol | 1.3.1.87 | hcaB | -
Ribose 1-phosphokinase | ATP + Alpha-D-Ribose 1-phosphate → ADP + H+ + D-Ribose 1,5-bisphosphate | cytosol | - | - | -
Ribose-1,5-bisphosphokinase | ATP + D-Ribose 1,5-bisphosphate → ADP + 5-Phospho-alpha-D-ribose 1-diphosphate | cytosol | 2.7.4.23 | phnN | -
Ribose 5-phosphate phosphatase | H2O + Alpha-D-Ribose 5-phosphate → Phosphate + D-Ribose | periplasm | - | aphA | -
L-rhamnose isomerase | L-Rhamnose ⇌ L-Rhamnulose | cytosol | 5.3.1.14 | rhaA | -
Rhamnulokinase | ATP + L-Rhamnulose → ADP + H+ + L-Rhamnulose 1-phosphate | cytosol | 2.7.1.5 | rhaB | -
L(+)-tartrate dehydratase | L-tartrate → H2O + Oxaloacetate | cytosol | 4.2.1.32 | ttdA and ttdB | -
Taurine dioxygenase | 2-Oxoglutarate + O2 + Taurine → Aminoacetaldehyde + CO2 + H+ + Sulfite + Succinate | cytosol | 1.14.11.17 | tauD | -
UDP-N-acetyl-D-galactosamine pyrophosphohydrolase (periplasm) | H2O + UDP-N-acetyl-D-galactosamine → N-Acetyl-D-galactosamine 1-phosphate + 2 H+ + UMP | periplasm | 3.6.1.45 | ushA | -
N-acetyl-D-galactosamine 1-phosphatase (periplasm) | N-Acetyl-D-galactosamine 1-phosphate + H2O → N-Acetyl-D-galactosamine + Phosphate | periplasm | 3.1.3.10 | - | -
UDP-N-acetyl-D-glucosamine pyrophosphohydrolase (periplasm) | H2O + UDP-N-acetyl-D-glucosamine → N-Acetyl-D-glucosamine 1-phosphate + 2 H+ + UMP | periplasm | 3.6.1.45 | ushA | -
N-acetyl-D-glucosamine 1-phosphatase (periplasm) | N-Acetyl-D-glucosamine 1-phosphate + H2O → N-Acetyl-D-glucosamine + Phosphate | periplasm | 3.1.3.10 | - | -
UDPgalactose pyrophosphohydrolase | H2O + UDPgalactose → Alpha-D-Galactose 1-phosphate + 2 H+ + UMP | periplasm | 3.6.1.45 | ushA | -
D-galactose 1-phosphatase | Alpha-D-Galactose 1-phosphate + H2O → D-Galactose + Phosphate | periplasm | 3.1.3.94 | agp | -
Uridine hydrolase | H2O + Uridine → D-Ribose + Uracil | cytosol | 3.2.2.3 | yeiK or ybeK or yaaF | -
UDPglucose pyrophosphohydrolase | H2O + UDPglucose → D-Glucose 1-phosphate + 2 H+ + UMP | periplasm | 3.6.1.8, 3.6.1.45, 3.6.1.9 | ushA | -
UDP-D-glucuronate pyrophosphohydrolase (periplasm) | H2O + UDP-D-glucuronate → D-Glucuronate 1-phosphate + 2 H+ + UMP | periplasm | - | ushA | -
Glucuronate 1-phosphate phosphatase (periplasm) | D-Glucuronate 1-phosphate + H2O → D-Glucuronate + Phosphate | periplasm | - | - | -
D Tagatose 1 phosphate kinase | ATP + D-Tagatose-1-phosphate → ADP + H+ + D-Tagatose 1,6-biphosphate | cytosol | - | pfkB | -
Xylose isomerase | D-Xylose ⇌ D-Xylulose | cytosol | 5.3.1.5 | xylA | -
Xylulokinase | ATP + D-Xylulose → ADP + H+ + D-Xylulose 5-phosphate | cytosol | 2.7.1.17 | araB or xylB | -
Chitobiose-6-phosphate hydrolase | Chitobiose-6-phosphate + H2O → N-Acetyl-D-glucosamine 6-phosphate + N-Acetyl-D-glucosamine | cytosol | - | celF | - Closed in the default model.
Alpha,alpha-trehalase (periplasm) | H2O + Trehalose → 2 D-Glucose | periplasm | 3.2.1.28 | treA | -
Sucrose hydrolyzing enzyme | H2O + Sucrose → D-Fructose + D-Glucose | cytosol | 3.2.1.26, 3.2.1.10, 2.4.1.9, 2.4.1.10, 3.2.1.48, 3.2.1.20, 2.4.1.4 | Z3625 | -
L-fucose isomerase | D Arabinose ⇌ D-Ribulose | cytosol | 5.3.1.3 | fucI | -
Galactosamine-6-phosphate isomerase | N Acetyl D galactosamine 6 phosphate → D-Tagatose 6-phosphate | cytosol | - | Z4497m | -
Gamma-glutamyl-gamma aminobutyric acid dehydrogenase | Gamma-glutamyl-gamma-butyraldehyde + H2O + Nicotinamide adenine dinucleotide phosphate ⇌ Gamma-glutamyl-gamma aminobutyric acid + 2 H+ + Nicotinamide adenine dinucleotide phosphate - reduced | cytosol | 1.2.1.- | aldH | -
Gamma-glutamyl-gamma-aminobutyric acid hydrolase | Gamma-glutamyl-gamma aminobutyric acid + H2O → 4-Aminobutanoate + L-Glutamate | cytosol | 3.5.1.94 | ycjL | -
Gamma glutamyl putrescine synthase | ATP + L-Glutamate + Putrescine → ADP + Gamma-glutamyl-putrescine + H+ + Phosphate | cytosol | 6.3.1.11 | Z2491 | -
Gamma glutamyl putrescine oxidase | Gamma-glutamyl-putrescine + H2O + O2 → Gamma-glutamyl-gamma-butyraldehyde + Hydrogen peroxide + Ammonium | cytosol | - | ordL | -

Genes: yiaE, mhpA, yrbH, gutQ, amyA, malS, bglA, yfeU, nanA, acs, yaaF, nagA, aldB, ylbB, yjfR, adhC, aldH, uxaA, malQ, yhcJ, yhcI, hcaA1, hcaA2, hcaC, hcaD, yeiK, ybeK, celF, kdgK, ygeX, Z1971, Z1970, ycgC, ptsH, ptsI, hcaB, mhpB, deoC, nfnB, yafB, yqhE, fumA, araA, Z1044, fucI, fucK, fucA, Z3639, fruK, yhfN, Z4733, Z4734m, ylaD, suhB, yhaF, ygcY, ygcX, aphA, gpsA, gatD, nagB, glpK, agp, gntK, yhaG, gldA, yjjN, uxaC, wcaK, galK, yajF, galM, melA, mhpC, mhpE, gip, ycdW, sgaH, lacZ, bglX, aldA, fucO, rhaA, manA, uxuB, mtlD, prpD, prpB, prpC, yeaU, ycjL, acnB, ordL, Z2491, malZ, malP, ygfG, sbm, uxuA, pflA, pflB, yfiD, tdcE, mhpD, Z3637, pfkA, gph, yqaB, pgm, appA, tdcD, ygfH, deoB, cpsG, pta, phnN, rbsK, araB, sgaE, araD, rhaB, rhaD, srlD, ybbQ, yhaE, uxaB, ttdA, ttdB, tauD, ushA, agaZ, agaY, gatZ, gatY, ylbC, galE, galT, sgaU, pfkB, xylA, xylB, treC, otsB, otsA, treF, treA, Z3625, Z4497m